enabled by ambra1a Drer
Organism: Danio rerio
Type: Gene Ontology causal activity model

Activities:
1. activity of ambra1a [PMID 32333458]
   is causally upstream of or within autophagy [PMID 32333458]

Gene products: ambra1a